MNXR162486: Acetyl Coenzyme A C-Acyltransferase

Reaction: acetyl-CoA (MNXM1104266) + Cis-6-Dodecenoyl Coenzyme A (MNXM744491) = CoA (MNXM727276) + 3-Oxo-Cis-8-Tetradecenoyl Coenzyme A (MNXM744490)
Mass and charge balanced.

The same reaction in each source database:
- BiGG RE3006M (Acetyl Coenzyme A C-Acyltransferase): Acetyl-CoA + Cis-6-Dodecenoyl Coenzyme A = Coenzyme A + 3-Oxo-Cis-8-Tetradecenoyl Coenzyme A
